Kinetic measurements of one enzymatic reaction
Bos taurus: leucyl aminopeptidase (EC 3.4.11.1), LAP3 (P00727). Source: New role for leucyl aminopeptidase in glutathione turnover (PMID 14583094).
  - forward direction; tissue lens; cofactor Mn2+; pH 6.9, 25 °C; Km(Met-Gly) 0.0028 ± 0.00058 M, concentration(Mn2+) 0.0002 M, kcat 135.8 ± 15.83 s^-1
  - forward direction; tissue lens; cofactor Mn2+; pH 7.4, 25 °C; kcat 468.3 ± 27.5 s^-1, concentration(Mn2+) 0.0002 M, Km(Met-Gly) 0.0015 ± 0.00024 M
  - forward direction; tissue lens; cofactor Mn2+; pH 8.3, 25 °C; concentration(Mn2+) 0.0002 M, kcat 988.3 ± 166.7 s^-1, Km(Met-Gly) 0.0013 ± 0.0001 M

Reaction: H2O + Met-Gly <-> Glycine + L-Methionine (SABIO-RK)